A compound

[Properties]
Formula: C12H14ClNO2
Exact mass: 239.0713
Mol weight: 239.70

[Classification]
Pesticides > Pesticides > Herbicides > Others

Name of this compound: Clomazone
KEGG compound C11095
Also called: FMC57020

[Cross-references]
CAS: 81777-89-1
PubChem: 13277
NIKKAJI: J134.068I
